FCN2-MASP2 lectin-protease complex
Organism: Homo sapiens
Complex Portal accession: CPX-6238
Also called: L-Ficolin complex; Ficolin-2 complex

Calcium-dependent pattern-recognition receptor and serine protease complex of the lectin pathway (LP) of complement activation. Activates the LP by binding sugar moieties and acetyl groups of pathogen-associated molecular patterns (PAMPs) displayed on microbes via the lectin FCN2 subcomplex. Binds preferentially to heparin, N-acetylglucosamines (GlcNAc), sulfate and phosphate groups as well as DNA. Mainly expressed in liver. MASP2 protease is probably activated by cleavage by a MASP1 from a neighbouring FCN2-MASP1 complex (CPX-6178) and in turn cleaves and activates complement precursors C4 (P0C0L4) and C2 (P06681) to form C3 convertase complexes C4b2a-A (CPX-5675) and C4b2a-B (CPX-6156).

Properties: Three identical, fibrinogen-like coiled-coil helices of FCN2 form stable trimers that associate in their N-terminal half to form a stalk and terminate in a C-terminal globular domain. These trimers may further oligomerize through their N‐terminal regions. The collagen‐like triple helix domain provides the interaction site for MASPs. MASP1 protruding from FCN2-MASP1 complex (CPX-6178) probably binds and activates MSAP2 protease in this complex possibly forming a larger complex. MASP2 is activated by proteolytic cleavage into a heavy and light chain which remain bound to each other within the larger complex. MAp19 (sMAP) is an isoform of MASP2 (O00187-2) and may act as an accessory protein of this complex.

Gene Ontology: calcium ion binding (GO:0005509); extracellular space (GO:0005615); carbohydrate binding (GO:0030246); pattern recognition receptor activity (GO:0038187); extrinsic component of external side of plasma membrane (GO:0031232); cell surface pattern recognition receptor signaling pathway (GO:0002752); complement activation, lectin pathway (GO:0001867); serine-type endopeptidase activity (GO:0004252); proteolysis (GO:0006508); serine-type endopeptidase complex (GO:1905370); positive regulation of opsonization (GO:1903028); DNA binding (GO:0003677)

Components:
- MASP2 processed chain (Mannan-binding lectin serine protease 2, UniProt O00187-PRO_0000027599)
- MASP2 processed chain (Mannan-binding lectin serine protease 2, UniProt O00187-PRO_0000027600)
- FCN2 (Ficolin-2, UniProt Q15485)

EC: 3.4.21
PDB structures: 4r9t, 4r9j, 2j3o, 2j0g, 1szb, 2j3u, 2j0h, 2j3g, 2j2p, 2j0y, 4nyt, 2j3f, 2j1g
Evidence: biological system reconstruction evidence based on inference from background scientific knowledge used in manual assertion (ECO:0005547)
References: PMID 17938215, PMID 25447524, PMID 17215869, PMID 10679061, PMID 26489954